Pathway figure: GAIT-GM integrative cross-omics analyses reveal cholinergic defects in a C. elegans model of Parkinson’s disease
Paper: GAIT-GM integrative cross-omics analyses reveal cholinergic defects in a C. elegans model of Parkinson’s disease. Lauren M. McIntyre, et al. Sci Rep. 2022;12:3268. PMC8885929, F4
Possible Homo sapiens genes, matched automatically to the figure's text: ACHE, CA1, DAO

Caption: KEGG pathway for the human cholinergic synapse with highlighted genes representing those that are affected in the C. elegans bcat-1(RNAi) PD model. Gene orthologs significantly upregulated in bcat-1(RNAi) worms are red, gene orthologs significantly downregulated in bcat-1(RNAi) worms are blue, and all other genes with KEGG annotations are green.
